Caption: Schematic of sex steroid hormone metabolism. Quantitated sex steroid hormones are highlighted in red. Sex hormone binding globulin (SHBG) is not shown, as it is not part of the sex steroid metabolism pathway.
Paper: Associations between Prediagnostic Concentrations of Circulating Sex Steroid Hormones and Liver Cancer Among Post-Menopausal Women. Jessica L. Petrick, et al. Hepatology. ;72(2):535-547. PMC7391790, F1
Pathway figure: Associations between Prediagnostic Concentrations of Circulating Sex Steroid Hormones and Liver Cancer Among Post-Menopausal Women
